Left side:
- 1-octadecanoyl-sn-glycero-3-phospho-(1D-myo-inositol) [1-octadecanoyl-sn-glycero-3-phospho-D-myo-inositol(1−)]: CHEBI:74243; formula C27H52O12P, charge -1; SMILES CCCCCCCCCCCCCCCCCC(=O)OC[C@@H](O)COP(=O)([O-])O[C@@H]1[C@H](O)[C@H](O)[C@@H](O)[C@H](O)[C@H]1O
- (5Z,8Z,11Z,14Z,17Z)-eicosapentaenoyl-CoA [(5Z,8Z,11Z,14Z,17Z)-icosapentaenoyl-CoA(4−)]: CHEBI:73862; formula C41H60N7O17P3S, charge -4; SMILES CC/C=C\C/C=C\C/C=C\C/C=C\C/C=C\CCCC(=O)SCCNC(=O)CCNC(=O)[C@H](O)C(C)(C)COP(=O)([O-])OP(=O)([O-])OC[C@H]1O[C@@H](n2cnc3c(N)ncnc32)[C@H](O)[C@@H]1OP(=O)([O-])[O-]
Right side:
- 1-octadecanoyl-2-(5Z,8Z,11Z,14Z,17Z-eicosapentaenoyl)-sn-glycero-3-phospho-(1D-myo-inositol) [1-octadecanoyl-2-(5Z,8Z,11Z,14Z,17Z-eicosapentaenoyl)-sn-glycero-3-phospho-D-myo-inositol(1−)]: CHEBI:74245; formula C47H80O13P, charge -1; SMILES CC/C=C\C/C=C\C/C=C\C/C=C\C/C=C\CCCC(=O)O[C@H](COC(=O)CCCCCCCCCCCCCCCCC)COP(=O)([O-])O[C@@H]1[C@H](O)[C@H](O)[C@@H](O)[C@H](O)[C@H]1O
- CoA [coenzyme A(4−)]: CHEBI:57287; formula C21H32N7O16P3S, charge -4; SMILES CC(C)(COP(=O)([O-])OP(=O)([O-])OC[C@H]1O[C@@H](n2cnc3c(N)ncnc32)[C@H](O)[C@@H]1OP(=O)([O-])[O-])[C@@H](O)C(=O)NCCC(=O)NCCS
Reaction SMILES (left to right): CCCCCCCCCCCCCCCCCC(=O)OC[C@@H](O)COP(=O)([O-])O[C@@H]1[C@H](O)[C@H](O)[C@@H](O)[C@H](O)[C@H]1O.CC/C=C\C/C=C\C/C=C\C/C=C\C/C=C\CCCC(=O)SCCNC(=O)CCNC(=O)[C@H](O)C(C)(C)COP(=O)([O-])OP(=O)([O-])OC[C@H]1O[C@@H](N2C=NC3=C2N=CN=C3N)[C@H](O)[C@@H]1OP(=O)([O-])[O-]>>CC/C=C\C/C=C\C/C=C\C/C=C\C/C=C\CCCC(=O)O[C@H](COC(=O)CCCCCCCCCCCCCCCCC)COP(=O)([O-])O[C@@H]1[C@H](O)[C@H](O)[C@@H](O)[C@H](O)[C@H]1O.CC(C)(COP(=O)([O-])OP(=O)([O-])OC[C@H]1O[C@@H](N2C=NC3=C2N=CN=C3N)[C@H](O)[C@@H]1OP(=O)([O-])[O-])[C@@H](O)C(=O)NCCC(=O)NCCS
Status: approved, chemically balanced.

Enzymes curated in Swiss-Prot (1 proteins, 1 organisms):
- Caenorhabditis elegans: mboa-7, Membrane-bound acylglycerophosphatidylinositol O-acyltransferase mboa-7 (Q19468; physiological direction left-to-right; experimental; PMID:18094042)

Literature: PMID:18094042

These participants make up RHEA:36839: 1-octadecanoyl-sn-glycero-3-phospho-(1D-myo-inositol) + (5Z,8Z,11Z,14Z,17Z)-eicosapentaenoyl-CoA = 1-octadecanoyl-2-(5Z,8Z,11Z,14Z,17Z-eicosapentaenoyl)-sn-glycero-3-phospho-(1D-myo-inositol) + CoA
Specific form of: a 1-acyl-sn-glycero-3-phospho-(1D-myo-inositol) + an acyl-CoA = a 1,2-diacyl-sn-glycero-3-phospho-(1D-myo-inositol) + CoA (RHEA:33195)
